VAMP1: pathway-derived functional interactions
Reactome functional interaction network. Organism: Homo sapiens.

- VAMP1 is functionally linked, without direction, to [same complex, shared input] RIMS1, STXBP1, SYT1, SYT2, UNC13B, UNC13D.